Reaction: 2 H2O + 2 O2 + 3-Methylhypoxanthine <-> 2 H2O2 + 3-Methylurate (SABIO-RK)

Homo sapiens: xanthine oxidase (EC 1.17.3.2), XDH (P47989). Source: Xanthine oxidase from human liver: purification and characterization (PMID 3010873).
  - 3-Methylhypoxanthine + H2O + O2 => H2O2 + 3-Methylurate; tissue liver; rate law Michaelis-Menten; pH 6.8, 37 °C; Vmax 2.2e-06 ± 1.1e-07 mol s^-1 g^-1, Km(3-Methylhypoxanthine) 0.00036 ± 4.7e-05 M